Reaction: Phosphoenolpyruvate + H2O + 2-Deoxy-D-ribose 5-phosphate <-> Phosphate + 3,5-Dideoxy-D-manno-octulosonate 8-phosphate (SABIO-RK)
MetaNetX Reaction: MNXR133161

Escherichia coli: 3-deoxy-8-phosphooctulonate synthase (EC 2.5.1.55), kdsA (P0A715). Source: Mechanistic insight into 3-deoxy-D-manno-octulosonate-8-phosphate synthase and 3-deoxy-D-arabino-heptulosonate-7-phosphate synthase utilizing phosphorylated monosaccharide analogues (PMID 12718525).
  - 2-Deoxy-D-ribose 5-phosphate + Phosphoenolpyruvate + H2O => 3,5-Dideoxy-D-manno-octulosonate 8-phosphate + Phosphate; rate law Michaelis-Menten; recombinant; pH 7.6, 37 °C; kcat 0.12 ± 0.05 s^-1, concentration(Phosphoenolpyruvate) 0.00015 M, concentration(unknown compound) 1e-06 M, Km(2-Deoxy-D-ribose 5-phosphate) 5e-05 ± 8e-06 M
Pyrococcus furiosus: 3-deoxy-7-phosphoheptulonate synthase (EC 2.5.1.54).
  - 2-Deoxy-D-ribose 5-phosphate + H2O + Phosphoenolpyruvate => Phosphate + 3,5-Dideoxy-D-manno-octulosonate 8-phosphate; rate law Sequential ordered; recombinant; pH 6.8, 60 °C; concentration(Phosphoenolpyruvate) 0.0004 M, kcat/Km(2-Deoxy-D-ribose 5-phosphate) 690 M^-1 s^-1, kcat 1.7 ± 0.1 s^-1, concentration(2-Deoxy-D-ribose 5-phosphate) 0.0002 to 0.004 M, Km(2-Deoxy-D-ribose 5-phosphate) 0.0025 ± 0.00015 M
  - H2O + Phosphoenolpyruvate + 2-Deoxy-D-ribose 5-phosphate => Phosphate + 3,5-Dideoxy-D-manno-octulosonate 8-phosphate; rate law Sequential ordered; recombinant; pH 6.8, 60 °C; concentration(2-Deoxy-D-ribose 5-phosphate) 0.0045 M, Km(Phosphoenolpyruvate) 3.5e-05 ± 3e-06 M, kcat 1.7 ± 0.1 s^-1, concentration(Phosphoenolpyruvate) 2.8e-05 to 0.00028 M